Diazoxide
Mus musculus, Comparative Toxicogenomics Database, MeSH D003981

Interactions in context:
- 5-hydroxydecanoic acid inhibits the reaction [Diazoxide inhibits the reaction [Bleomycin results in increased expression of ACTA2 protein]] (PMID 37783230)
- Diazoxide inhibits the reaction [Bleomycin results in increased expression of ACTA2 protein] (PMID 37783230)
- 5-hydroxydecanoic acid inhibits the reaction [Diazoxide inhibits the reaction [Bleomycin affects the expression of and affects the localization of AIFM1 protein]] (PMID 37783230)
- Diazoxide inhibits the reaction [Bleomycin affects the expression of and affects the localization of AIFM1 protein] (PMID 37783230)
- 5-hydroxydecanoic acid inhibits the reaction [Diazoxide inhibits the reaction [Bleomycin results in increased expression of BAX protein]] (PMID 37783230)
- Diazoxide inhibits the reaction [Bleomycin results in increased expression of BAX protein] (PMID 37783230)
- 5-hydroxydecanoic acid inhibits the reaction [Diazoxide inhibits the reaction [Bleomycin results in decreased expression of BCL2 protein]] (PMID 37783230)
- Diazoxide inhibits the reaction [Bleomycin results in decreased expression of BCL2 protein] (PMID 37783230)
- 5-hydroxydecanoic acid inhibits the reaction [Diazoxide inhibits the reaction [Bleomycin results in increased expression of COL1A1 protein]] (PMID 37783230)
- Diazoxide inhibits the reaction [Bleomycin results in increased expression of COL1A1 protein] (PMID 37783230)
- [Potassium Chloride co-treated with Diazoxide] inhibits the reaction [[GPD2 mutant form co-treated with Aminooxyacetic Acid] inhibits the reaction [Glucose results in increased secretion of INS1 protein]] (PMID 10464266)
- 5-hydroxydecanoic acid inhibits the reaction [Diazoxide inhibits the reaction [Rotenone results in increased expression of and results in increased activity of NOS2 protein]] (PMID 16257489)
- Diazoxide inhibits the reaction [Rotenone results in increased expression of and results in increased activity of NOS2 protein] (PMID 16257489)
- 5-hydroxydecanoic acid inhibits the reaction [Diazoxide inhibits the reaction [Bleomycin results in increased expression of TGFB1 protein]] (PMID 37783230)
- Diazoxide inhibits the reaction [Bleomycin results in increased expression of TGFB1 protein] (PMID 37783230)
- 5-hydroxydecanoic acid inhibits the reaction [Diazoxide inhibits the reaction [Rotenone results in increased secretion of TNF protein]] (PMID 16257489)
- Diazoxide inhibits the reaction [Rotenone results in increased secretion of TNF protein] (PMID 16257489)

Effects on cell and tissue processes:
- Diazoxide inhibits the reaction [Glucose results in increased apoptotic DNA fragmentation], in Insulin-Secreting Cells, Cells, Cultured (PMID 9837930)
- Diazoxide inhibits the reaction [Tolbutamide results in increased apoptotic DNA fragmentation], in Insulin-Secreting Cells, Cells, Cultured (PMID 9837930)
- bisphenol A inhibits the reaction [[Potassium Chloride co-treated with Diazoxide] results in increased calcium ion import], in Pancreas, Insulin-Secreting Cells, Cells, Cultured (PMID 28924161)
- [Potassium Chloride co-treated with Diazoxide] results in increased calcium ion import, in Pancreas, Insulin-Secreting Cells, Cells, Cultured (PMID 28924161)
- Diazoxide inhibits the reaction [Glucose results in increased calcium-mediated signaling], in Insulin-Secreting Cells, Cells, Cultured (PMID 9837930)
- Diazoxide inhibits the reaction [[9-cis-retinal results in increased cellular response to high light intensity] which results in increased cell death], in Photoreceptor Cells, Cell Line (PMID 24519941)
- ABCC8 protein affects the reaction [[Diazoxide affects cellular calcium ion homeostasis] which results in increased abundance of Calcium], in Hypothalamus, Neurons, Intracellular Space (PMID 28877214)
- Diazoxide affects cellular calcium ion homeostasis, in Hypothalamus, Neurons, Intracellular Space (PMID 28877214)
- Diazoxide affects cellular calcium ion homeostasis, in Microglia, Cell Line, Transformed (PMID 27246103)
- [Diazoxide affects cellular calcium ion homeostasis] which results in increased abundance of Calcium, in Hypothalamus, Neurons, Intracellular Space (PMID 28877214)
- [Diazoxide affects cellular calcium ion homeostasis] which results in increased abundance of Calcium, in Microglia, Cell Line, Transformed, Intracellular Space (PMID 27246103)
- Diazoxide inhibits the reaction [[Lipopolysaccharides affects cellular calcium ion homeostasis] which results in increased abundance of Calcium], in Microglia, Cell Line, Transformed, Intracellular Space (PMID 27246103)
- 5-hydroxydecanoic acid inhibits the reaction [Diazoxide inhibits the reaction [Isoproterenol results in decreased glutathione peroxidase activity]], in Heart (PMID 27867086)
- Diazoxide inhibits the reaction [Isoproterenol results in decreased glutathione peroxidase activity], in Heart (PMID 27867086)
- 5-hydroxydecanoic acid inhibits the reaction [Diazoxide inhibits the reaction [Isoproterenol results in increased hydrogen peroxide biosynthetic process]], in Heart (PMID 27867086)
- Diazoxide inhibits the reaction [Isoproterenol results in increased hydrogen peroxide biosynthetic process], in Heart (PMID 27867086)
- Diazoxide results in increased membrane depolarization, in Brain (PMID 28877214)
- [Potassium Chloride co-treated with Diazoxide] results in increased membrane depolarization, in Pancreas, Insulin-Secreting Cells, Cells, Cultured (PMID 28924161)
- 5-hydroxydecanoic acid inhibits the reaction [Diazoxide inhibits the reaction [Bleomycin results in increased negative regulation of mitochondrial membrane potential]], in Lung, Epithelial Cells, Cell Line (PMID 37783230)
- Diazoxide inhibits the reaction [Bleomycin results in increased negative regulation of mitochondrial membrane potential], in Lung, Epithelial Cells, Cell Line (PMID 37783230)
- 5-hydroxydecanoic acid inhibits the reaction [Diazoxide inhibits the reaction [Bleomycin results in increased positive regulation of apoptotic process]], in Lung, Epithelial Cells, Cell Line (PMID 37783230)
- Diazoxide inhibits the reaction [Bleomycin results in increased positive regulation of apoptotic process], in Lung, Epithelial Cells, Cell Line (PMID 37783230)
- KCNJ11 protein mutant form promotes the reaction [Diazoxide results in increased positive regulation of inward rectifier potassium channel activity], in COS Cells (PMID 28842488)
- KCNJ11 protein mutant form promotes the reaction [[Diazoxide results in increased positive regulation of inward rectifier potassium channel activity] which results in increased export of Rubidium], in COS Cells (PMID 28842488)
- Diazoxide inhibits the reaction [Glyburide affects regulation of membrane potential], in Heart (PMID 14596790)
- 4-Aminopyridine inhibits the reaction [Diazoxide results in increased vasodilation], in Muscles, Mesenteric Arteries (PMID 18511652)
- atpenin A5 inhibits the reaction [Diazoxide results in increased vasodilation], in Muscles, Mesenteric Arteries (PMID 18511652)
- Diazoxide results in increased vasodilation, in Muscles, Mesenteric Arteries (PMID 18511652)
- iberiotoxin inhibits the reaction [Diazoxide results in increased vasodilation], in Muscles, Mesenteric Arteries (PMID 18511652)
- Mn(III) 5,10,15,20-tetrakis(N-methylpyridinium-2-yl)porphyrin inhibits the reaction [Diazoxide results in increased vasodilation], in Muscles, Mesenteric Arteries (PMID 18511652)
- Ryanodine inhibits the reaction [Diazoxide results in increased vasodilation], in Muscles, Mesenteric Arteries (PMID 18511652)
- bisphenol A inhibits the reaction [[Potassium Chloride co-treated with Diazoxide] results in increased voltage-gated calcium channel activity], in Pancreas, Insulin-Secreting Cells, Cells, Cultured (PMID 28924161)
- [Potassium Chloride co-treated with Diazoxide] results in increased voltage-gated calcium channel activity, in Pancreas, Insulin-Secreting Cells, Cells, Cultured (PMID 28924161)
